Pyridoxine 5'-phosphate synthase (gene PDXJ, UniProt Q9ZJ29, HMDBP12999); also called PNP synthase

Organism: Helicobacter pylori J99
EC: 2.6.99.2
Specific function: Catalyzes the complicated ring closure reaction between the two acyclic compounds 1-deoxy-D-xylulose-5-phosphate (DXP) and 3-amino-2-oxopropyl phosphate (1-amino-acetone-3-phosphate or AAP) to form pyridoxine 5'-phosphate (PNP) and inorganic phosphate.
Domains: PdxJ (PF03740)

Pathways
Biosynthesis of cofactors (map01240); pyridoxine 5'-phosphate biosynthesis; Vitamin B6 metabolism (map00750)

Associated metabolites
D-Erythrose

Gene Ontology
Biological process: pyridoxine biosynthetic process
Cellular component: cytoplasm
Molecular function: pyridoxine 5'-phosphate synthase activity

References
PMID 9923682